tRNA(Cys)
Type: small molecule
Organism: Homo sapiens
Identifier: CHEBI:29167

Curated causal relations that act on it:
- Nucleolar ribonuclease P complex (complex: RPP25, RPP40, POP7, RPP14, POP4, RPP38, RPP30, RPP21, POP1, POP5) up-regulates the quantity of tRNA(Cys) (small molecule) by chemical modification.
  Evidence (PMID 30454648; Homo sapiens): Ribonuclease (RNase) P is a ubiquitous ribozyme that cleaves the 5' leader from precursor tRNAs. Here, we report cryo-electron microscopy structures of the human nuclear RNase P alone and in complex with tRNAVal. Human RNase P is a large ribonucleoprotein complex that contains 10 protein components and one catalytic RNA.
- RNA Polymerase III (complex: POLR3A, POLR1C, POLR3G, CRCP, POLR3D, POLR1D, POLR2E, POLR2H, POLR2K, POLR2F, POLR2L, POLR3C, POLR3F, POLR3E, POLR3B, POLR3K, POLR3H) up-regulates the quantity of tRNA(Cys) (small molecule) by chemical modification.
  Evidence (PMID 27911719; Homo sapiens): RNAPIII is specialized for transcription of short, abundant nonprotein-coding RNA transcripts. In addition to all tRNAs, RNAPIII transcribes the 5S rRNA and other essential RNAs, including the U6 small nuclear RNA (snRNA), the snR52 small nucleolar RNA and the RNA components of the signal recognition particle (SRP1) and RNase P (RPR1)
- CARS1 (Cysteine--tRNA ligase, cytoplasmic) down-regulates the quantity of tRNA(Cys) (small molecule) by chemical modification.
  Evidence (PMID 11347887; Homo sapiens): Cysteinyl-tRNA synthetase catalyzes the addition of cysteine to its cognate tRNA. Here we report the isolation of a fulllength cDNA that encodes a protein of 748 amino acids. The predicted protein sequence shows considerable similarity to other eukaryotic cysteinyltRNA synthetases in the carboxylterminus. Expression of the fulllength and alternative forms of the enzyme in E. coli generated functional proteins that were active in aminoacylation of human cytoplasmic tRNA with cysteine.